Veracevine
KEGG compound C10828
Also called: Cevane-3-beta,4-beta,12,14,16-beta,17,20-heptol, 4,9-epoxy-

Properties:
* Formula: C27H43NO8
* Exact mass: 509.2989
* Mol weight: 509.63

Classification:
* Phytochemical compounds > Alkaloids > Alkaloids derived by amination reactions > Steroid alkaloids

Cross-references:
* CAS: 5876-23-3
* PubChem: 13011
* ChEBI: 9947
* KNApSAcK: C00002269
* J-GLOBAL: J17.866G
